# phospholipid scramblase
KEGG ortholog K27888
Symbol: PLSCR

Functional classification:
* KEGG Orthology (KO) > Brite Hierarchies > Protein families: signaling and cellular processes > Transporters
* Transporters > Other transporters > Others

Genes in model organisms:
* Homo sapiens (human): PLSCR5, PLSCR1, PLSCR2, PLSCR3, PLSCR4
* Mus musculus (house mouse): Plscr5, Plscr2, Plscr1, Plscr4, Plscr3, Plscr1l1
* Drosophila melanogaster (fruit fly): scramb2, scramb1, CG9084
* Caenorhabditis elegans (nematode): scrm-1, scrm-2
* Saccharomyces cerevisiae (budding yeast): AIM25
* Arabidopsis thaliana (thale cress): AT2G04940
* Rattus norvegicus (rat): Plscr1l1, Plscr1, Plscr4, Plscr2, Plscr3, Plscr5
* Danio rerio (zebrafish): si:ch211-71m22.3, si:ch211-71m22.1, si:dkey-62k3.6, 100536708, si:ch73-170d6.4, plscr3b, si:ch211-71m22.5, plscr3a, si:ch73-206p6.1
* Schizosaccharomyces pombe (fission yeast): pls1
* Oryza sativa japonica (Japanese rice): 4328840, 4336866

Cross-references:
* COG: COG4894
* GO: 0017128
* TC: 9.A.36.1

References:
* Zhou Q et al. Molecular cloning of human plasma membrane phospholipid scramblase. A protein mediating transbilayer movement of plasma membrane phospholipids. J Biol Chem 272:18240-4 (1997) PMID:9218461
* Wiedmer T et al. Identification of three new members of the phospholipid scramblase gene family. Biochim Biophys Acta 1467:244-53 (2000) PMID:10930526
